A biosynthetic gene cluster
Organism: Kitasatospora aureofaciens (NCBI taxon 1894)
Biosynthetic class: NRPS, Type I; PKS, Type I; saccharide, hybrid/tailoring (glycosyltransferase lipGtf; sugar subcluster lipDig1, lipDig2, lipDig3, lipDig4, lipDig5)
Locus: DQ176871.1. Evidence linking the locus to the compound: Knock-out studies
Annotation: completeness complete, quality questionable.

Genes, in cluster order
lipReg1 (ABB05090.1; 224 aa, - strand): LipReg1. role: regulation (shown by knock-out; other in vivo study)
lipReg2 (ABB05091.1; 419 aa, - strand): LipReg2. role: regulation (shown by knock-out; other in vivo study)
lipX1 (ABB05092.1; 129 aa, + strand): LipX1. role: regulation (shown by knock-out; other in vivo study)
lipEx1 (ABB05093.1; 766 aa, - strand): LipEx1. predicted role: transport
lipReg3 (ABB05094.1; 156 aa, - strand): negative regulator. role: regulation (shown by knock-out; other in vivo study)
lipReg4 (ABB05095.1; 836 aa, + strand): LipReg4. role: regulation (shown by knock-out; other in vivo study)
lipGtf (ABB05096.1; 410 aa, - strand): LipGtf. role: tailoring (shown by knock-out); domains MGT
lipDig1 (ABB05097.1; 289 aa, - strand): LipDig1. predicted role: biosynthetic, additional; domains NTP_transf_3
lipDig2 (ABB05098.1; 322 aa, - strand): LipDig2. predicted role: biosynthetic, additional; domain order NAD_binding_4
lipMt (ABB05099.1; 341 aa, + strand): LipMt. predicted role: biosynthetic, additional
lipX2 (ABB05100.1; 277 aa, + strand): LipX2
lipNrps (ABB05101.1; 747 aa, + strand): LipNrps. predicted role: biosynthetic; domain order Condensation_LCL - PCP
lipPks1 (ABB05102.1; 2259 aa, + strand): LipPks1. role: scaffold biosynthesis (shown by activity assay); domain order PKS_AT - PKS_PP - PKS_KS(Modular-KS) - PKS_AT - PKS_KR - PKS_PP - PKS_Docking_Cterm
lipPks2 (ABB05103.1; 3582 aa, + strand): LipPks2. predicted role: biosynthetic; domain order PKS_Docking_Nterm - PKS_KS(Modular-KS) - PKS_AT - PKS_DH - PKS_KR - ACP - PKS_KS(Modular-KS) - PKS_AT - PKS_DH - PKS_KR - ACP - PKS_Docking_Cterm
lipPks3 (ABB05104.1; 3612 aa, + strand): LipPks3. predicted role: biosynthetic; domain order PKS_Docking_Nterm - PKS_KS(Modular-KS) - PKS_AT - PKS_DH - PKS_KR - ACP - PKS_KS(Modular-KS) - PKS_AT - PKS_DH - PKS_KR - PKS_PP - PKS_Docking_Cterm
lipPks4 (ABB05105.1; 3277 aa, + strand): LipPks4. predicted role: biosynthetic; domain order PKS_KS(Modular-KS) - PKS_AT - PKS_DH - PKS_KR - ACP - PKS_KS(Modular-KS) - PKS_AT - ACP
lipTe (ABB05106.1; 249 aa, + strand): LipTe. predicted role: biosynthetic, additional; domain order Thioesterase
lipX3 (ABB05107.1; 1560 aa, - strand): LipX3
lipX4 (ABB05108.1; 394 aa, - strand): LipX4. predicted role: biosynthetic, additional
lipDig3 (ABB05109.1; 327 aa, - strand): LipDig3. predicted role: biosynthetic, additional
lipDig4 (ABB05110.1; 355 aa, - strand): LipDig4. predicted role: biosynthetic, additional; domain order NAD_binding_4
lipDig5 (ABB05111.1; 486 aa, - strand): LipDig5

Assembly line
Module 1 on lipNrps (NRPS type1): condensation - adenylation selecting glutamic acid [Structure-based inference]
Module 0 on lipPks1 (PKS modular starter): acyltransferase - ACP
Module 1 on lipPks1 (PKS modular): ketosynthase - acyltransferase - ketoreductase - ACP
Module 2 on lipPks2 (PKS modular): ketosynthase - acyltransferase - ketoreductase - dehydratase - ACP
Module 3 on lipPks2 (PKS modular): ketosynthase - acyltransferase - ketoreductase - dehydratase - ACP
Module 4 on lipPks3 (PKS modular): ketosynthase - acyltransferase - ketoreductase - dehydratase - ACP
Module 5 on lipPks3 (PKS modular): ketosynthase - acyltransferase - ketoreductase - dehydratase - ACP
Module 6 on lipPks4 (PKS modular): ketosynthase - acyltransferase - ketoreductase - dehydratase - ACP
Module 7 on lipPks4 (PKS modular): ketosynthase - acyltransferase - ketoreductase - ACP

References: PMID 16723573, PMID 19585113, PMID 23692164, PMID 24169801, PMID 4628181

This cluster makes α-lipomycin (MIBiG BGC0001003).

Compounds
α-lipomycin: C32H45NO9, 587.3094 Da; SMILES C[C@@H]1[C@H]([C@H](C[C@@H](O1)OC(C(C)C)C(C)/C=C(\C)/C=C/C=C/C=C/C=C/C(=C\2/C(=O)C(N(C2=O)C)CCC(=O)O)/O)O)O; bioactivity: antibacterial; database ids pubchem:54723870, chebi:80123